Organism: Homo sapiens
Source: PanglaoDB, organ

Members (369):
1. ABI3, ACADSB, ACAN, ACKR3, ACSL1, ACVR1C, ADAM12, ADAM33, ADAMTS10, ADAMTS5, ADH1A, ADIPOQ, ADM2, ADRB1, ADRB2, ADRB3, AGER, AGT, ANGPTL2, AOC3, APOC1, APOL6, APPL2, AQP5, AR, ARAP1, ARNT, ASPN, ATF4, ATRX, AZGP1, B4GALNT1, BCAT2, BMP2, BMP4, BMP5, C1S, C3, CALB2, CAVIN1, CCL11, CCL19, CCN2, CCN3, CCN4, CCN5, CCR2, CD248, CD300E, CD40
2. CD44, CD55, CDH11, CDO1, CEBPA, CEBPB, CELA1, CFD, CHAD, CHODL, CIDEA, CIDEC, CITED1, CKAP4, CLEC3B, COL10A1, COL11A1, COL12A1, COL13A1, COL14A1, COL15A1, COL1A1, COL1A2, COL2A1, COL3A1, COL4A1, COL4A3, COL4A4, COL5A1, COL5A2, COL5A3, COL6A1, COL6A2, COL6A3, COL7A1, COL8A1, COL9A1, COL9A3, COMP, COPZ2, CPPED1, CPT1B, CPXM1, CREB3L1, CREB3L2, CRTAC1, CTHRC1, CTNNB1, CTSK, CXCL14
3. CXCL3, CXCL8, CYP11B2, CYP1B1, CYP27A1, CYTH3, CYTL1, DCN, DDR2, DEPTOR, DES, DKK1, DKK3, DLK1, DPEP1, DPT, EBF2, EDN3, EFEMP1, EGFR, EGR1, ELN, ELOVL3, EMP1, EN1, ENO3, ENTPD2, EPSTI1, ERCC1, ESM1, FABP4, FAP, FBLN2, FBLN7, FBN1, FFAR2, FGF10, FGF18, FGF2, FGF7, FGR, FIBIN, FKBP10, FKBP7, FLI1, FMO1, FMO2, FN1, FOSB, FOSL2
4. FOXF1, FRZB, FST, FSTL1, FZD4, GADD45B, GATA3, GDF10, GJB2, GLI1, GLI3, GREM1, GSC, GSN, GSTM5, GULP1, H6PD, HAPLN1, HAS1, HCK, HGF, HHIP, HIF1A, HOXC4, HOXC6, HOXC8, HOXC9, HSD11B1, ICAM1, ICAM3, IGF1, IGF2, IGFBP3, IGFBP6, IL10RA, IL1R1, IL34, IL6, INMT, ITGA4, ITGAL, ITGAV, ITIH5, KIT, KLF2, KLF4, KLF6, KLF9, LAMA2, LAMB1
5. LAMC1, LAMC2, LBP, LCN2, LEP, LGALS12, LHX8, LOX, LPIN1, LRP1, LRRK1, LUM, MADCAM1, MAOB, MATN1, MATN3, MC2R, MDK, MEDAG, MEOX1, MEST, METRN, METRNL, MFAP5, MGP, MIA, MME, MMP1, MMP13, MMP14, MMP2, MMP23B, MMP3, MMP9, MMRN2, MNDA, MPZL1, MT2A, MYO1C, NFAT5, NFATC1, NFKB1, NGF, NMB, NNMT, NOG, NOX4, NQO1, NR1H3, NR2F6
6. NR4A1, NR4A2, NRG4, NT5E, OAF, P16015, P2RX5, P4HA1, P4HTM, PALLD, PAMR1, PBX1, PBX3, PCK1, PCSK6, PDE3B, PDGFRA, PDGFRB, PECAM1, PENK, PI16, PIKFYVE, PIP4K2A, PKD2, PLIN1, PLXNA1, PNPLA2, POSTN, PPARG, PPARGC1A, PRDM16, PRG4, PRKCD, PRRX1, PTCH1, PTGES, PTHLH, PTX3, PXMP2, Q8K023, Q91ZE5, Q91ZX1, Q99N05, Q9WU67, RARRES2, RETN, RIPK3, RSPO3, RUNX1, RUNX2
7. RUNX3, S100A4, S100A8, S100A9, SCARA5, SCRG1, SDC3, SERPINB10, SERPINF1, SERPINH1, SHOX, SLC1A5, SLC2A4, SLC36A2, SLC6A13, SMO, SNED1, SNHG18, SOCS1, SOX6, SPARC, SPON2, STAB1, STAT1, STAT3, STAT6, STEAP4, SULT1A1, SULT1E1, SYAP1, TBX1, TBX18, TBX20, TCF21, TCF4, TCF7L1, TFE3, THBS2, THY1, TIMP1, TLR1, TLR2, TLR3, TLR4, TMEM26, TNC, TNFRSF1B, TNFRSF9, TNXB, TRARG1
8. TREML4, TRIP10, TSPO, TWIST2, UCP1, UCP2, VCAM1, VDR, VEGFA, VIM, VTN, WIF1, WNT2, WT1, XDH, ZBTB16, ZEB2, ZNF423, ZNF521

Category: Connective tissue